Pathway: fatty acid metabolism
Organism: Glycine max (Soybean) (Glycine hispida)

Class: Lipid metabolism

Member: Stearoyl-[acyl-carrier-protein] 9-desaturase, chloroplastic, gene ACPD, UniProt Q42807, EC 1.14.19.2
  octadecanoyl-[ACP] + 2 reduced [2Fe-2S]-[ferredoxin] + O2 + 2 H(+) = (9Z)-octadecenoyl-[ACP] + 2 oxidized [2Fe-2S]-[ferredoxin] + 2 H2O [RHEA:11776]
  Cofactors: Fe(2+)
  Location: Plastid, chloroplast. Plastid
  Function: Converts stearoyl-ACP to oleoyl-ACP by introduction of a cis double bond between carbons 9 and 10 of the acyl chain.
